Other reactions (part 6 of 10)

ModelSEED model template for Gram-negative bacteria, version 7. Each reaction is followed by the functional roles that bring it into a model.

2 L-Glutamate + Oxidizedferredoxin <=> 2-Oxoglutarate + L-Glutamine + 2 H+ + Reducedferredoxin (rxn05760; gapfilling)
O2 + 2 2-Polyprenylphenol => 2 5-Hydroxy-2-polyprenylphenol (rxn05768; gapfilling)
L-Glutamine + Acyl-CoA => CoA + 2 H+ + N-Acyl-L-glutamine (rxn05860; conditional)
NAD + H2 => NADH + H+ (rxn05887; conditional)
  requires: NAD-reducing [NiFe] hydrogenase HoxFUYH(E), subunit beta (HoxH) (EC 1.12.1.2) OR NAD-reducing hydrogenase subunit beta (EC 1.12.1.2)
NH3 + Pyruvate + H+ + Cl- <=> H2O + 3-Chloro-L-alanine (rxn05923; gapfilling)
CoA + 2-Oxobutyrate + Oxidizedferredoxin <=> CO2 + H+ + Propionyl-CoA + Reducedferredoxin (rxn05940; gapfilling)
2 H+ + 5-10-Methylenetetrahydrofolate + Reducedferredoxin <=> 5-Methyltetrahydrofolate + Oxidizedferredoxin (rxn05942; gapfilling)
3-phosphoadenylylsulfate + Thiol <=> Adenosine 3-5-bisphosphate + S-Alkyl thiosulfate (rxn05944; conditional)
3-phosphoadenylylsulfate + Phenol <=> Adenosine 3-5-bisphosphate + H+ + Arylsulfate (rxn05946; conditional)
H+ + 4MOP + Lipoamide => CO2 + S-(3-Methylbutanoyl)-dihydrolipoamide-E (rxn06031; conditional)
2 Cytochrome c3+ + QH2 <=> 2 H+ + 2 Cytochrome c2+ + Q (rxn06106; conditional)
O2 + 3 S-Adenosyl-L-methionine + 5-Hydroxy-2-polyprenylphenol => 3 S-Adenosyl-homocysteine + 3 H+ + QH2 (rxn06107; gapfilling)
NAD + QH2 <=> NADH + H+ + Q (rxn06108; conditional)
Nitrate + QH2 <=> H2O + Nitrite + Q (rxn06110; conditional)
  requires: hydrazine oxidoreductase (EC 1.7.99.8)
2 NADH + 4 H+ + Malonyl-CoA + strcoa => H2O + 2 NAD + CoA + CO2 + Icosanoyl-CoA (rxn06135; conditional)
2 NADPH + 4 H+ + Malonyl-CoA + strcoa => H2O + 2 NADP + CoA + CO2 + Icosanoyl-CoA (rxn06136; conditional)
ATP + Protein tyrosine => ADP + Protein tyrosine phosphate (rxn06181; conditional)
H2O + Protein tyrosine phosphate => Phosphate + H+ + Protein tyrosine (rxn06182; conditional)
3-phosphoadenylylsulfate + Protein tyrosine <=> Adenosine 3-5-bisphosphate + H+ + Protein tyrosine-O-sulfate (rxn06183; conditional)
Acetyl-CoA + beta-D-Galactoside => CoA + 6-Acetyl-beta-D-galactoside (rxn06190; conditional)
S-Adenosyl-L-methionine + Protein glutamate <=> S-Adenosyl-homocysteine + Protein glutamate methyl ester (rxn06195; conditional)
H2O + Protein glutamate methyl ester <=> H+ + Methanol + Protein glutamate (rxn06196; conditional)
Phosphoenolpyruvate + Protein histidine <=> Pyruvate + Protein N-pros-phosphohistidine (rxn06200; conditional)
ATP + N-Acyl-D-mannosamine => ADP + N-Acyl-D-mannosamine 6-phosphate (rxn06206; conditional)
NAD + N-Acyl-D-mannosamine <=> NADH + H+ + N-Acyl-D-mannosaminolactone (rxn06207; conditional)
N-Acyl-D-mannosamine 6-phosphate <=> N-Acyl-D-glucosamine 6-phosphate (rxn06240; conditional)
UDP-galactose + beta-D-Galactosyl-1,4-N-acetyl-D-glucosaminyl-R <=> UDP + alpha-D-Galactosyl-1,3-beta-D-galactosyl-1,4-N-acetyl-D- glucosaminyl-R (rxn06244; conditional)
S-Adenosyl-L-methionine + DNA adenine <=> S-Adenosyl-homocysteine + H+ + DNA 6-methylaminopurine (rxn06285; conditional)
Acetyl-CoA + Monoterpenol => CoA + Monoterpenol acetate ester (rxn06296; conditional)
ATP + Myosin light chain => ADP + Myosin light chain phosphate (rxn06325; conditional)
H2O + Myosin light chain phosphate => Phosphate + H+ + Myosin light chain (rxn06326; conditional)
O2 + 2-Oxoglutarate + Procollagen L-proline => CO2 + Succinate + Procollagen trans-3-hydroxy-L-proline (rxn06345; conditional)
O2 + 2-Oxoglutarate + Procollagen L-proline => CO2 + Succinate + Procollagen trans-4-hydroxy-L-proline (rxn06346; conditional)
ATP + [Acetyl-CoA carboxylase] => ADP + [Acetyl-CoA carboxylase] phosphate (rxn06355; conditional)
H2O + [Acetyl-CoA carboxylase] phosphate => Phosphate + H+ + [Acetyl-CoA carboxylase] (rxn06356; conditional)
H2O + ADP-D-ribosyl-[dinitrogen reductase] <=> ADP-D-ribose + [Dinitrogen reductase] (rxn06381; gapfilling)
NAD + [Dinitrogen reductase] <=> H+ + Nicotinamide + ADP-D-ribosyl-[dinitrogen reductase] (rxn06382; conditional)
ATP + [Pyruvate dehydrogenase (acetyl-transferring)] => ADP + [Pyruvate dehydrogenase (acetyl-transferring)] phosphate (rxn06383; conditional)
H2O + [Pyruvate dehydrogenase (acetyl-transferring)] phosphate => Phosphate + H+ + [Pyruvate dehydrogenase (acetyl-transferring)] (rxn06384; conditional)
ATP + [L-Glutamate:ammonia ligase (ADP-forming)] => PPi + H+ + Adenylyl-[L-glutamate:ammonia ligase (ADP-forming)] (rxn06390; conditional)
H2O + Adenylyl-[L-glutamate:ammonia ligase (ADP-forming)] <=> AMP + H+ + [L-Glutamate:ammonia ligase (ADP-forming)] (rxn06391; conditional)
H2O + N-Acetyl-D-glucosaminylphosphatidylinositol <=> Acetate + H+ + D-Glucosaminylphosphatidylinositol (rxn06392; conditional)
UDP-N-acetylglucosamine + N-Acetyl-beta-D-glucosaminyl-1,3-N-acetyl-D-galactosaminyl-R <=> UDP + N-Acetyl-beta-D-glucosaminyl-1,6-(N-acetyl-beta-D-glucosaminyl-1,3)- N-acetyl-D-galactosaminyl-R (rxn06397; conditional)
H2O + [3-Methyl-2-oxobutanoate dehydrogenase (lipoamide)] phosphate => Phosphate + H+ + [3-Methyl-2-oxobutanoate dehydrogenase (lipoamide)] (rxn06398; conditional)
ATP + [3-Methyl-2-oxobutanoate dehydrogenase (lipoamide)] => ADP + [3-Methyl-2-oxobutanoate dehydrogenase (lipoamide)] phosphate (rxn06399; conditional)
GDP-L-fucose + 1,4-beta-Galactosyl-N-acetyl-D-glucosaminyl-R <=> GDP + 1,4-beta-D-Galactosyl-(alpha-1,3-L-fucosyl)-N-acetyl-D-glucosaminyl- R (rxn06400; conditional)
(3Z)-Phytochromobilin + Oxidizedferredoxin <=> 2 H+ + Biliverdin + Reducedferredoxin (rxn06451; gapfilling)
UDP-galactose + Galactogen <=> UDP + 1,6-beta-D-Galactosylgalactogen (rxn06452; conditional)
Acetyl-CoA + 2-Arylethylamine => CoA + N-Acetyl-2-arylethylamine (rxn06476; conditional)
Acetyl-CoA + Gentamicin C => CoA + N3'-Acetylgentamicin C (rxn06478; conditional)
S-Adenosyl-L-methionine + G(5')pppR-RNA <=> S-Adenosyl-homocysteine + m7G(5')pppR-RNA (rxn06490; conditional)
GTP + (5')ppPur-mRNA => PPi + H+ + G(5')pppR-RNA (rxn06499; conditional)
Pyruvate + 2 H+ + 2,2-Dialkylglycine => CO2 + L-Alanine + Dialkyl ketone (rxn06509; conditional)
S-Adenosyl-L-methionine + m7G(5')pppR-RNA <=> S-Adenosyl-homocysteine + H+ + m7G(5')pppRm-RNA (mRNA containing a 2'-O-methylpurine cap) (rxn06531; conditional)
Myristoyl-CoA + Glycylpeptide => CoA + H+ + N-Tetradecanoylglycylpeptide (rxn06549; conditional)
Thioglycolate + 3-Chloro-L-alanine <=> H+ + Cl- + L-Carbocisteine (rxn06551; conditional)
L-Glutamine + D-Glutamyl-peptide <=> NH3 + 5-Glutamyl-D-glutamyl-peptide (rxn06554; gapfilling)
Palmitoyl-CoA + Myelin proteolipid => CoA + O-Palmitoyl-[myelin proteolipid] (rxn06559; conditional)
H+ + Protein + Dolichyl phosphate D-mannose <=> Dolichyl phosphate + O-D-Mannosylprotein (rxn06575; gapfilling)
O2 + 2-Oxoglutarate + Peptide L-aspartate => CO2 + Succinate + Peptide 3-hydroxy-L-aspartate (rxn06576; conditional)
NAD + Diphthamide <=> H+ + Nicotinamide + EF-2 N-(ADP-D-ribosyl)diphthamide (rxn06577; conditional)
GDP-L-fucose + beta-D-Galactosyl-R <=> GDP + alpha-L-Fucosyl-1,2-beta-D-galactosyl-R (rxn06581; conditional)
H2O + trdox + Peptide-L-methionine <=> trdrd + Peptide-L-methionine (S)-S-oxide (rxn06595; conditional)
Acetyl-CoA + alpha-Tubulin L-lysine => CoA + alpha-Tubulin N6-acetyl-L-lysine (rxn06616; conditional)
Carbamoylphosphate + 3-Hydroxymethyl ceph-3-em-4-carboxylate => Phosphate + 3-Carbamoyloxymethylcephem (rxn06636; conditional)
H2O + 2'-Deoxyribonucleoside diphosphate + trdox <=> trdrd + Ribonucleoside diphosphate (rxn06641; conditional)
H2O + 2'-Deoxyribonucleoside triphosphate + trdox <=> Ribonucleoside triphosphate + trdrd (rxn06648; conditional)
Acetyl-CoA + Ribosomal-protein L-alanine => CoA + Ribosomal-protein N-acetyl-L-alanine (rxn06649; conditional)
UDP-galactose + 2-(2-Hydroxyacyl)sphingosine <=> UDP + 1-(beta-D-Galactosyl)-2-(2-hydroxyacyl)sphingosine (rxn06653; conditional)
3 NADPH + 3 O2 + 3 H+ + Methostenol => 4 H2O + 3 NADP + CO2 + Lathosterol (rxn06655; conditional)
GDP-mannose + Chitobiosyldiphosphodolichol <=> GDP + alpha-D-Mannosylchitobiosyldiphosphodolichol (rxn06656; conditional)
Acetyl-CoA + 2-Deoxystreptamine antibiotic => CoA + N3'-Acetyl-2-deoxystreptamine antibiotic (rxn06660; conditional)
Methanol + trans-Cinnamoyl beta-D-glucoside <=> D-Glucose + Methyl cinnamate (rxn06683; conditional)
Ethanol + trans-Cinnamoyl beta-D-glucoside <=> D-Glucose + Ethyl cinnamate (rxn06684; conditional)
UDP-galactose + D-Galactosyl-1,4-beta-D-glucosyl-R <=> UDP + D-Galactosyl-1,3-beta-D-galactosyl-1,4-beta-D-glucosyl-R (rxn06690; conditional)
ATP + Acetate + Citrate (pro-3S)-lyase (thiol form) => PPi + AMP + H+ + Citrate (pro-3S)-lyase (acetyl form) (rxn06694; conditional)
H2O + Citrate (pro-3S)-lyase (acetyl form) <=> Acetate + H+ + Citrate (pro-3S)-lyase (thiol form) (rxn06695; conditional)
H2O + DGDG <=> Galactose + MGDG (rxn06701; gapfilling)
H2O + [Hydroxymethylglutaryl-CoA reductase (NADPH)] phosphate => Phosphate + H+ + [Hydroxymethylglutaryl-CoA reductase (NADPH)] (rxn06720; conditional)
ATP + [Hydroxymethylglutaryl-CoA reductase (NADPH)] => ADP + [Hydroxymethylglutaryl-CoA reductase (NADPH)] phosphate (rxn06725; conditional)
ATP + BIOT + Apo-[acetyl-CoA carboxylase] => PPi + AMP + H+ + Holo-[acetyl-CoA carboxylase] (rxn06726; conditional)
ATP + BIOT + Apo-[methylmalonyl-CoA-carboxyltransferase] => PPi + AMP + H+ + Holo-[methylmalonyl-CoA-carboxyltransferase] (rxn06727; conditional)
CMP-N-acetylneuraminate + alpha-N-Acetylneuraminyl-2,3-beta-D-galactosyl-R <=> CMP + H+ + alpha-N-Acetylneuraminyl-2,8-alpha-N-acetylneuraminyl-2,3-beta-D- galactosyl-R (rxn06728; conditional)
ATP + BIOT + Apo-[propionyl-CoA-carboxylase (ATP-hydrolysing)] => PPi + AMP + H+ + Holo-[propionyl-CoA-carboxylase (ATP-hydrolysing)] (rxn06734; conditional)
CMP-N-acetylneuraminate + beta-D-Galactosyl-1,3-N-acetyl-D-galactosaminyl-R <=> CMP + H+ + alpha-N-Acetylneuraminyl-2,3-beta-D-galactosyl-1,3-N-acetyl-alpha-D- galactosaminyl-R (rxn06740; conditional)
UDP-N-acetyl-D-galactosamine + D-Glucuronyl-N-acetyl-1,3-beta-D-galactosaminylproteoglycan <=> UDP + N-Acetyl-beta-D-galactosaminyl-1,4-beta-D-glucuronyl-N-acetyl-1,3- beta-D-galactosaminylproteoglycan (rxn06741; conditional)
ATP + BIOT + Apo-[methylcrotonoyl-CoA-carboxylase] => PPi + AMP + H+ + Holo-[methylcrotonoyl-CoA-carboxylase] (rxn06742; conditional)
UDPglucuronate + 3-beta-D-Galactosyl-4-beta-D-galactosyl-O-beta-D-xylosylprotein <=> UDP + beta-D-Glucuronyl-1,3-D-galactosylproteoglycan (rxn06743; conditional)
3-phosphoadenylylsulfate + alpha-D-Glucosyl-1,6-alpha-D-glucosyl-1,6-alpha-D-glucosyl-1,3-1-O- alkyl-2-O-acylglycerol <=> Adenosine 3-5-bisphosphate + H+ + 6-Sulfo-alpha-D-glucosyl-1,6-alpha-D-glucosyl-1,6-alpha-D-glucosyl- 1,3-1-O-alkyl-2-O-acylglycerol (rxn06753; conditional)
Phytofluene + H2 => Phytoene (rxn06784; gapfilling)
zeta-Carotene + H2 => Phytofluene (rxn06785; gapfilling)
UDP-glucose + Cyanohydrin <=> UDP + Cyanoglycoside (rxn06822; conditional)
H2O + Cyanoglycoside <=> D-Glucose + Cyanohydrin (rxn06823; conditional)
trans-Cinnamoyl beta-D-glucoside + Optal <=> D-Glucose + Propyl cinnamate (rxn06843; conditional)
UDP-N-acetyl-D-galactosamine + Fuc-alpha1->2Gal-beta1->3GlcNAc-beta1->3Gal-beta1->4Glc-beta1-1'Cer <=> UDP + Type A glycolipid (rxn06857; gapfilling)
ATP + L-Glutamate + 10-Formyl-THF-L-glutamate => ADP + Phosphate + H+ + 10-Formyl-THF-polyglutamate (rxn06882; gapfilling)
2 O2 + 2 2-Oxoglutarate + Penicillin N => H2O + 2 CO2 + 2 Succinate + Deacetylcephalosporin C (rxn06888; gapfilling)
Spermidine + [enzyme]-lysine <=> H+ + 1,3-Propanediamine + [eIF5A-precursor]-deoxyhypusine (rxn06900; conditional)
O2 + Cl- => Chlorite (rxn06953; conditional)
  requires: chlorite O2-lyase (EC 1.13.11.49)
S-Adenosyl-L-methionine + Methylarsonite <=> S-Adenosyl-homocysteine + 2 H+ + Cacodylate (rxn06966; conditional)
NAD + H+ + Reducedferredoxin <=> NADH + Oxidizedferredoxin (rxn06990; conditional)
2-C-methyl-D-erythritol2-4-cyclodiphosphate + Protein dithiol <=> H2O + 1-Hydroxy-2-methyl-2-butenyl 4-diphosphate + Protein disulfide (rxn06991; gapfilling)
CoA + Indolepyruvate + Oxidizedferredoxin <=> CO2 + S-2-(Indol-3-yl)acetyl-CoA + Reducedferredoxin (rxn07193; conditional)
  requires: Indolepyruvate oxidoreductase subunit IorA (EC 1.2.7.8) AND Indolepyruvate oxidoreductase subunit IorB II (EC 1.2.7.8) AND Indolepyruvate oxidoreductase subunit IorB (EC 1.2.7.8) AND Indolepyruvate ferredoxin oxidoreductase, alpha and beta subunits
NADP + H2 => NADPH + H+ (rxn07200; conditional)
  requires: (NADP-reducing [FeFe]-hydrogenase subunit HndC (EC 1.12.1.3) AND NADP-reducing [FeFe]-hydrogenase subunit HndB (EC 1.12.1.3) AND NADP-reducing [FeFe]-hydrogenase subunit HndA (EC 1.12.1.3) AND NADP-reducing [FeFe]-hydrogenase subunit HndD (EC 1.12.1.3)) OR NADP-reducing hydrogenase, subunit B
11 NADPH + S-Adenosyl-L-methionine + Acetyl-CoA + 18 H+ + 8 Malonyl-CoA => 6 H2O + 11 NADP + 9 CoA + 8 CO2 + S-Adenosyl-homocysteine + Dihydromonacolin L (rxn07217; conditional)
NADPH + Acetyl-CoA + 3 H+ + 3 Malonyl-CoA => H2O + NADP + 4 CoA + 3 CO2 + 6-Methylsalicylate (rxn07218; conditional)
2-Oxoglutarate + H+ + alpha,omega-Diamine <=> L-Glutamate + omega-Aminoaldehyde (rxn07225; conditional)
UDPglucuronate + N-Acetyl-alpha-D-glucosaminyl-(1->4)-beta-D-glucuronosylproteoglycan <=> UDP + beta-D-Glucuronosyl-(1->4)-N-acetyl-alpha-D-glucosaminyl-(1->4)- beta-D-glucuronosylproteoglycan (rxn07240; conditional)
UDPglucuronate + N-Acetyl-beta-D-galactosaminyl-(1->4)-beta-D- glucuronosylproteoglycan <=> UDP + beta-D-Glucuronosyl-(1->3)-N-acetyl-beta-D-galactosaminyl-(1->4)- beta-D-glucuronosylproteoglycan (rxn07241; conditional)
UDP-N-acetylglucosamine + beta-D-Glucuronyl-1,3-D-galactosylproteoglycan <=> UDP + alpha-N-Acetyl-D-glucosaminyl-(1->4)-beta-D-glucuronosyl-(1->3)- beta-D-galactosyl-(1->3)-beta-D-galactosyl-(1->4)-beta-D- xylosylproteoglycan (rxn07268; conditional)
NAD + Spermidine <=> NADH + 2 H+ + Dehydrospermidine (rxn07308; conditional)
NADH + H+ + N-(4-Aminobutylidene)-[enzyme]-lysine <=> NAD + [eIF5A-precursor]-deoxyhypusine (rxn07309; conditional)
[enzyme]-lysine + Dehydrospermidine <=> 1,3-Propanediamine + N-(4-Aminobutylidene)-[enzyme]-lysine (rxn07310; conditional)
2 H2 + 9,9'-Di-cis-zeta-carotene => 15-cis-Phytoene (rxn07341; gapfilling)
2 H2 + 7,9,7',9'-Tetra-cis-lycopene => 9,9'-Di-cis-zeta-carotene (rxn07342; gapfilling)
H2 + 3,4-Dehydrolycopene => Lycopene (rxn07349; gapfilling)
H2 + Hydroxyspirilloxanthin => Rhodovibrin (rxn07354; gapfilling)
H2 + Demethylspheroidene => Chloroxanthin (rxn07365; gapfilling)
gamma-Carotene + H2 => 1',2'-Dihydro-gamma-carotene (rxn07371; gapfilling)
H2O + Phytate => Phosphate + H+ + myo-Inositol 1,2,3,4,6-pentakisphosphate (rxn07414; conditional)
H2O + Phytate => Phosphate + H+ + myo-Inositol pentakisphosphate (rxn07415; conditional)
H2O + Cholesterol-5alpha,6alpha-epoxide <=> 3beta,5alpha,6beta-Cholestanetriol (rxn07428; conditional)
H2O + O2 + L-Lysine => NH3 + H2O2 + 2-Aminoadipate 6-semialdehyde (rxn07429; conditional)
H2O + L-Methionine + trdox <=> trdrd + L-Methionine (S)-S-oxide (rxn07437; conditional)
H2O + L-Methionine + trdox <=> trdrd + L-Methionine (R)-S-oxide (rxn07439; conditional)
  requires: Free methionine-(R)-sulfoxide reductase, contains GAF domain
FAD <=> AMP + Riboflavin cyclic-4',5'-phosphate (rxn07452; conditional)
H2O + Ala-Ala <=> 2 D-Alanine (rxn07466; conditional)
  requires: D-Ala-D-Ala dipeptidase (EC 3.4.13.22) AND D-alanyl-D-alanine dipeptidase (EC 3.4.13.22)
3-phosphoadenylylsulfate + Petromyzonol <=> Adenosine 3-5-bisphosphate + H+ + Petromyzonol 24-sulfate (rxn07604; conditional)
3-phosphoadenylylsulfate + Scymnol <=> Adenosine 3-5-bisphosphate + H+ + 5beta-Scymnol sulfate (rxn07605; conditional)
2 GTP => 2 PPi + 2 H+ + cdiGMP (rxn07846; conditional)
  requires: Diguanylate cyclase (EC 2.7.7.65) => Zinc-regulated DgcZ OR Diguanylate cyclase (EC 2.7.7.65) => DgcP OR Diguanylate cyclase (EC 2.7.7.65) => Globin-coupled heme-based oxygen sensor DgcO
H2O + trans-Zeatin riboside monoiphosphate => Phosphate + H+ + trans-Zeatin riboside (rxn07859; gapfilling)
ATP + ddca + 2-Acyl-sn-glycero-3-phosphoethanolamine dodecanoyl => PPi + AMP + H+ + phosphatidylethanolamine didodecanoyl (rxn07946; gapfilling)
ATP + Myristic acid + 2-Acyl-sn-glycero-3-phosphoethanolamine tetradecanoyl => PPi + AMP + H+ + phosphatidylethanolamine ditetradecanoyl (rxn07947; gapfilling)
ATP + tetradecenoate + 2-Acyl-sn-glycero-3-phosphoethanolamine tetradec-7-enoyl => PPi + AMP + H+ + phosphatidylethanolamine ditetradec-7-enoyl (rxn07948; gapfilling)
  requires: 2-acylglycerophosphoethanolamine acyltransferase (EC 2.3.1.40) OR Acyl-[acyl-carrier-protein] synthetase (EC 6.2.1.20)
ATP + Palmitate + 2-Acyl-sn-glycero-3-phosphoethanolamine (n-C16:0) => PPi + AMP + H+ + phosphatidylethanolamine dihexadecanoyl (rxn07949; gapfilling)
  requires: 2-acylglycerophosphoethanolamine acyltransferase (EC 2.3.1.40) OR Acyl-[acyl-carrier-protein] synthetase (EC 6.2.1.20)
ATP + hexadecenoate + 2-Acyl-sn-glycero-3-phosphoethanolamine hexadec-9-enoyl => PPi + AMP + H+ + phosphatidylethanolamine dihexadec-9enoyl (rxn07950; gapfilling)
ATP + ocdca + 2-Acyl-sn-glycero-3-phosphoethanolamine (n-C18:0) => PPi + AMP + H+ + phosphatidylethanolamine dioctadecanoyl (rxn07951; gapfilling)
  requires: 2-acylglycerophosphoethanolamine acyltransferase (EC 2.3.1.40) OR Acyl-[acyl-carrier-protein] synthetase (EC 6.2.1.20)
ATP + octadecenoate + 2-Acyl-sn-glycero-3-phosphoethanolamine octadec-11-enoyl => PPi + AMP + H+ + phosphatidylethanolamine dioctadec-11-enoyl (rxn07952; gapfilling)
  requires: 2-acylglycerophosphoethanolamine acyltransferase (EC 2.3.1.40) OR Acyl-[acyl-carrier-protein] synthetase (EC 6.2.1.20)
ATP + ddca + 2-Acyl-sn-glycero-3-phosphoglycerol dodecanoyl => PPi + AMP + H+ + Phosphatidylglycerol didodecanoyl (rxn07960; gapfilling)
ATP + Myristic acid + 2-Acyl-sn-glycero-3-phosphoglycerol tetradecanoyl => PPi + AMP + H+ + Phosphatidylglycerol ditetradecanoyl (rxn07961; gapfilling)
ATP + tetradecenoate + 2-Acyl-sn-glycero-3-phosphoglycerol tetradec-7-enoyl => PPi + AMP + H+ + Phosphatidylglycerol ditetradec-7-enoyl (rxn07962; gapfilling)
ATP + Palmitate + 2-Acyl-sn-glycero-3-phosphoglycerol hexadecanoyl => PPi + AMP + H+ + Phosphatidylglycerol dihexadecanoyl (rxn07963; gapfilling)
  requires: 2-acylglycerophosphoethanolamine acyltransferase (EC 2.3.1.40) OR Acyl-[acyl-carrier-protein] synthetase (EC 6.2.1.20)
ATP + hexadecenoate + 2-Acyl-sn-glycero-3-phosphoglycerol hexadec-9-enoyl => PPi + AMP + H+ + Phosphatidylglycerol dihexadec-9-enoyl (rxn07964; gapfilling)
  requires: 2-acylglycerophosphoethanolamine acyltransferase (EC 2.3.1.40) OR Acyl-[acyl-carrier-protein] synthetase (EC 6.2.1.20)
ATP + ocdca + 2-Acyl-sn-glycero-3-phosphoglycerol octadecanoyl => PPi + AMP + H+ + Phosphatidylglycerol dioctadecanoyl (rxn07965; gapfilling)
  requires: 2-acylglycerophosphoethanolamine acyltransferase (EC 2.3.1.40) OR Acyl-[acyl-carrier-protein] synthetase (EC 6.2.1.20)
ATP + octadecenoate + 2-Acyl-sn-glycero-3-phosphoglycerol octadec-11-enoyl => PPi + AMP + H+ + Phosphatidylglycerol dioctadec-11-enoyl (rxn07966; gapfilling)
  requires: 2-acylglycerophosphoethanolamine acyltransferase (EC 2.3.1.40) OR Acyl-[acyl-carrier-protein] synthetase (EC 6.2.1.20)
NADH + H+ + 2-Dehydro-L-gulonate <=> NAD + L-Idonate (rxn07969; gapfilling)
NADPH + H+ + 2-Dehydro-L-gulonate <=> NADP + L-Idonate (rxn07970; conditional)
(R)-3-hydroxy-cis-dodec-5-enoyl-[acyl-carrier protein] <=> H2O + trans-3-cis-5-dodecenoyl-[acyl-carrier protein] (rxn07976; gapfilling)
  requires: 3-hydroxyacyl-[acyl-carrier-protein] dehydratase, FabA form (EC 4.2.1.59) OR 3-hydroxyacyl-[acyl-carrier-protein] dehydratase, FabZ form (EC 4.2.1.59)
(R)-3-hydroxy-cis-myristol-7-eoyl-[acyl-carrier protein] <=> H2O + trans-3-cis-7-myristoleoyl-[acyl-carrier protein] (rxn07977; gapfilling)
  requires: 3-hydroxyacyl-[acyl-carrier-protein] dehydratase, FabA form (EC 4.2.1.59) OR 3-hydroxyacyl-[acyl-carrier-protein] dehydratase, FabZ form (EC 4.2.1.59)
(R)-3-hydroxy-cis-palm-9-eoyl-[acyl-carrier protein] <=> H2O + trans-3-cis-9-palmitoleoyl-[acyl-carrier protein] (rxn07978; gapfilling)
  requires: 3-hydroxyacyl-[acyl-carrier-protein] dehydratase, FabA form (EC 4.2.1.59)
R-3-Hydroxyoctadecanoyl-acyl-carrierprotein- <=> H2O + trans-octadec-2-enoyl-[acyl-carrier protein] (rxn07979; gapfilling)
  requires: 3-hydroxyacyl-[acyl-carrier-protein] dehydratase, FabZ form (EC 4.2.1.59)
(R)-3-hydroxy-cis-vacc-11-enoyl-[acyl-carrier protein] <=> H2O + trans-3-cis-11-vacceoyl-[acyl-carrier protein] (rxn07980; gapfilling)
  requires: 3-hydroxyacyl-[acyl-carrier-protein] dehydratase, FabA form (EC 4.2.1.59)
(R)-3-Hydroxyacyl-[acyl-carrier protein] <=> H2O + But-2-enoyl-[acyl-carrier protein] (rxn07981; gapfilling)
  requires: 3-hydroxyacyl-[acyl-carrier-protein] dehydratase, FabA form (EC 4.2.1.59)
NADPH + H+ + 3-oxo-cis-dodec-5-enoyl-[acyl-carrier protein] <=> NADP + (R)-3-hydroxy-cis-dodec-5-enoyl-[acyl-carrier protein] (rxn07987; gapfilling)
NADPH + H+ + 3-oxo-cis-myristol-7-eoyl-[acyl-carrier protein] <=> NADP + (R)-3-hydroxy-cis-myristol-7-eoyl-[acyl-carrier protein] (rxn07989; gapfilling)
NADPH + H+ + 3-oxo-cis-palm-9-eoyl-[acyl-carrier protein] <=> NADP + (R)-3-hydroxy-cis-palm-9-eoyl-[acyl-carrier protein] (rxn07991; gapfilling)
NADPH + H+ + 3-Oxooctadecanoyl-[acyl-carrier protein] <=> NADP + R-3-Hydroxyoctadecanoyl-acyl-carrierprotein- (rxn07992; gapfilling)
NADPH + H+ + 3-oxo-cis-vacc-11-enoyl-[acyl-carrier protein] <=> NADP + (R)-3-hydroxy-cis-vacc-11-enoyl-[acyl-carrier protein] (rxn07993; gapfilling)
Malonyl-acyl-carrierprotein- + cis-dec-3-enoyl-[acyl-carrier protein] => CO2 + ACP + 3-oxo-cis-dodec-5-enoyl-[acyl-carrier protein] (rxn07997; gapfilling)
Malonyl-acyl-carrierprotein- + cis-dodec-5-enoyl-[acyl-carrier protein] => CO2 + ACP + 3-oxo-cis-myristol-7-eoyl-[acyl-carrier protein] (rxn07998; gapfilling)
Malonyl-acyl-carrierprotein- + Tetradecenoyl-ACP => CO2 + ACP + 3-oxo-cis-palm-9-eoyl-[acyl-carrier protein] (rxn08000; gapfilling)
Malonyl-acyl-carrierprotein- + Palmitoyl-ACP => CO2 + ACP + 3-Oxooctadecanoyl-[acyl-carrier protein] (rxn08001; gapfilling)
Malonyl-acyl-carrierprotein- + Hexadecenoyl-ACP => CO2 + ACP + 3-oxo-cis-vacc-11-enoyl-[acyl-carrier protein] (rxn08002; gapfilling)
H2O + L-alanine-D-glutamate-meso-2,6-diaminoheptanedioate-D-alanine <=> D-Alanine + L-alanine-D-glutamate-meso-2,6-diaminoheptanedioate (rxn08007; gapfilling)
H2O + 5'-Deoxyadenosine <=> Adenine + 5'-deoxyribose (rxn08013; gapfilling)
ATP + Myristic acid + ACP => PPi + AMP + H+ + Myristoyl-ACP (rxn08014; gapfilling)
ATP + ACP + tetradecenoate => PPi + AMP + 2 H+ + Tetradecenoyl-ACP (rxn08015; gapfilling)
  requires: Acyl carrier protein
ATP + Palmitate + ACP => PPi + AMP + 2 H+ + Palmitoyl-ACP (rxn08016; gapfilling)
  requires: 2-acylglycerophosphoethanolamine acyltransferase (EC 2.3.1.40) OR Acyl-[acyl-carrier-protein] synthetase (EC 6.2.1.20)
ATP + ACP + hexadecenoate => PPi + AMP + 2 H+ + Hexadecenoyl-ACP (rxn08017; gapfilling)
  requires: 2-acylglycerophosphoethanolamine acyltransferase (EC 2.3.1.40) OR (Acyl-[acyl-carrier-protein] synthetase (EC 6.2.1.20) AND Acyl carrier protein)
ATP + ACP + octadecenoate => PPi + AMP + 2 H+ + Octadecenoyl-ACP (rxn08018; gapfilling)
ATP + ocdca + ACP => PPi + AMP + 2 H+ + Octadecanoyl-ACP (rxn08019; gapfilling)
ATP + ddca + ACP => PPi + AMP + H+ + Dodecanoyl-ACP (rxn08020; gapfilling)
  requires: Acyl-[acyl-carrier-protein] synthetase (EC 6.2.1.20) AND 2-acylglycerophosphoethanolamine acyltransferase (EC 2.3.1.40) AND Acyl carrier protein
ATP + Decanoate + ACP => PPi + AMP + H+ + Decanoyl-ACP (rxn08021; gapfilling)
  requires: 2-acylglycerophosphoethanolamine acyltransferase (EC 2.3.1.40) OR (Acyl-[acyl-carrier-protein] synthetase (EC 6.2.1.20) AND Acyl carrier protein)
ATP + octanoate + ACP => PPi + AMP + H+ + Octanoyl-ACP (rxn08022; gapfilling)
  requires: 2-acylglycerophosphoethanolamine acyltransferase (EC 2.3.1.40) OR Acyl-[acyl-carrier-protein] synthetase (EC 6.2.1.20)
dTDP-4-acetamido-4,6-dideoxy-D-galactose + Undecaprenyl-diphospho-N-acetylglucosamine-N-acetylmannosaminuronate <=> dTDP + Undecaprenyl-diphospho N-acetylglucosamine-N-acetylmannosaminuronate-N-acetamido-4,6-dideoxy-D-galactose (rxn08023; gapfilling)
  requires: TDP-N-acetylfucosamine:lipid II N-acetylfucosaminyltransferase (EC 2.4.1.325)
Acetyl-CoA + Anthranilate => CoA + N-Acetylanthranilate (rxn08034; gapfilling)
H2O + N-Acetyl-D-galactosamine 1-phosphate => Phosphate + H+ + N-Acetyl-D-chondrosamine (rxn08035; gapfilling)
H2O + N-Acetyl-D-glucosamine1-phosphate => Phosphate + N-Acetyl-D-glucosamine (rxn08038; gapfilling)
FAD + 2 H+ + strcoa <=> FADH2 + (2E)-Octadecenoyl-CoA (rxn08053; gapfilling)
AMP + GTP + H+ <=> ADP + GDP (rxn08066; gapfilling)
AMP + H+ + ITP <=> ADP + IDP (rxn08067; gapfilling)
H2O + N-Acetyl-D-glucosamine(anhydrous)N-Acetylmuramyl-tripeptide <=> L-alanine-D-glutamate-meso-2,6-diaminoheptanedioate + N-Acetyl-D-glucosamine(anhydrous)N-Acetylmuramic acid (rxn08073; gapfilling)
  requires: N-acetylmuramoyl-L-alanine amidase (EC 3.5.1.28) AmpD OR 1,6-anhydro-N-acetylmuramyl-L-alanine amidase OR N-acetylmuramoyl-L-alanine amidase (EC 3.5.1.28)
H2O + N-Acetyl-D-glucosamine(anhydrous)N-Acetylmuramyl-tripeptide <=> N-Acetyl-D-glucosamine + 1,6-anhydrous-N-Acetylmuramyl-tripeptide (rxn08074; gapfilling)
H2O + N-Acetyl-D-glucosamine(anhydrous)N-Acetylmuramyl-tetrapeptide <=> L-alanine-D-glutamate-meso-2,6-diaminoheptanedioate-D-alanine + N-Acetyl-D-glucosamine(anhydrous)N-Acetylmuramic acid (rxn08076; gapfilling)
  requires: N-acetylmuramoyl-L-alanine amidase (EC 3.5.1.28) AmpD OR 1,6-anhydro-N-acetylmuramyl-L-alanine amidase OR N-acetylmuramoyl-L-alanine amidase (EC 3.5.1.28)
H2O + N-Acetyl-D-glucosamine(anhydrous)N-Acetylmuramyl-tetrapeptide <=> D-Alanine + N-Acetyl-D-glucosamine(anhydrous)N-Acetylmuramyl-tripeptide (rxn08077; gapfilling)
H2O + N-Acetyl-D-glucosamine(anhydrous)N-Acetylmuramyl-tetrapeptide <=> N-Acetyl-D-glucosamine + 1,6-anhydrous-N-Acetylmuramyl-tetrapeptide (rxn08078; gapfilling)
  requires: Beta N-acetyl-glucosaminidase (EC 3.2.1.52)
H2O + N-Acetyl-D-glucosamine(anhydrous)N-Acetylmuramic acid <=> N-Acetyl-D-glucosamine + 1,6-anhydrous-N-Acetylmuramate (rxn08080; gapfilling)
L-alanine-D-glutamate <=> L-alanine-L-glutamate (rxn08100; gapfilling)
  requires: L-alanine-DL-glutamate epimerase OR L-alanine-DL-glutamate epimerase (EC 5.1.1.n1)
Pyridoxal phosphate + L-Alanine <=> Pyruvate + Pyridoxamine phosphate (rxn08103; gapfilling)
applipoprotein + phosphatidylethanolamine dihexadecanoyl <=> H+ + Lipoprotein + 2-Acyl-sn-glycero-3-phosphoethanolamine (n-C16:0) (rxn08119; gapfilling)
  requires: Apolipoprotein N-acyltransferase (EC 2.3.1.-) OR Copper homeostasis protein CutE
applipoprotein + Phosphatidylglycerol dihexadecanoyl <=> H+ + Lipoprotein + 2-Acyl-sn-glycero-3-phosphoglycerol hexadecanoyl (rxn08120; gapfilling)
  requires: Apolipoprotein N-acyltransferase (EC 2.3.1.-) OR Copper homeostasis protein CutE
H2O + 1,6-anhydrous-N-Acetylmuramyl-tripeptide <=> L-alanine-D-glutamate-meso-2,6-diaminoheptanedioate + 1,6-anhydrous-N-Acetylmuramate (rxn08123; gapfilling)
  requires: N-acetylmuramoyl-L-alanine amidase (EC 3.5.1.28) AmpD OR 1,6-anhydro-N-acetylmuramyl-L-alanine amidase OR N-acetylmuramoyl-L-alanine amidase (EC 3.5.1.28)
H2O + 1,6-anhydrous-N-Acetylmuramyl-tetrapeptide <=> L-alanine-D-glutamate-meso-2,6-diaminoheptanedioate-D-alanine + 1,6-anhydrous-N-Acetylmuramate (rxn08124; gapfilling)
  requires: N-acetylmuramoyl-L-alanine amidase (EC 3.5.1.28) AmpD OR 1,6-anhydro-N-acetylmuramyl-L-alanine amidase OR N-acetylmuramoyl-L-alanine amidase (EC 3.5.1.28)
H2O + 1,6-anhydrous-N-Acetylmuramyl-tetrapeptide <=> D-Alanine + 1,6-anhydrous-N-Acetylmuramyl-tripeptide (rxn08125; gapfilling)
H2O + ATP + 1,6-anhydrous-N-Acetylmuramate => ADP + MurNAc 6-phosphate (rxn08136; gapfilling)
  requires: Anhydro-N-acetylmuramic acid kinase (EC 2.7.1.-) OR anhydro-N-acetylmuramic acid kinase (EC 2.7.1.170)
L-Aspartate + Ubiquinone-8 <=> H+ + Iminoaspartate + Ubiquinol-8 (rxn08166; gapfilling)
L-Aspartate + Menaquinone 8 <=> H+ + Iminoaspartate + Menaquinol 8 (rxn08167; gapfilling)
L-Aspartate + Fumarate <=> Succinate + H+ + Iminoaspartate (rxn08168; gapfilling)
2 S-Adenosyl-L-methionine + phosphatidylethanolamine dihexadec-9enoyl <=> 2 S-Adenosyl-homocysteine + 3 H+ + cyclopropane phosphatidylethanolamine dihexadec-9,10-cyclo-anoyl (rxn08206; gapfilling)
2 S-Adenosyl-L-methionine + Phosphatidylglycerol dihexadec-9-enoyl <=> 2 S-Adenosyl-homocysteine + 2 H+ + cyclopropane phosphatidylglycerol dihexadec-9,10-cyclo-anoyl (rxn08207; gapfilling)
2 S-Adenosyl-L-methionine + phosphatidylethanolamine dioctadec-11-enoyl <=> 2 S-Adenosyl-homocysteine + 3 H+ + cyclopropane phosphatidylethanolamine dioctadec-11,12-cyclo-anoyl (rxn08208; gapfilling)
2 S-Adenosyl-L-methionine + Phosphatidylglycerol dioctadec-11-enoyl <=> 2 S-Adenosyl-homocysteine + 2 H+ + cyclopropane phosphatidylglycerol dioctadec-11,12-cyclo-anoyl (rxn08209; gapfilling)
H2O + cardiolipin tetradodecanoyl <=> 1,2-didodecanoyl-sn-glycerol 3-phosphate + Phosphatidylglycerol didodecanoyl (rxn08219; gapfilling)
H2O + cardiolipin tetratetradecanoyl <=> 1,2-ditetradecanoyl-sn-glycerol 3-phosphate + Phosphatidylglycerol ditetradecanoyl (rxn08220; gapfilling)
H2O + cardiolipin tetratetradec-7-enoyl <=> 1,2-ditetradec-7-enoyl-sn-glycerol 3-phosphate + Phosphatidylglycerol ditetradec-7-enoyl (rxn08221; gapfilling)
H2O + cardiolipin tetrahexadecanoyl <=> 1,2-dihexadecanoyl-sn-glycerol 3-phosphate + Phosphatidylglycerol dihexadecanoyl (rxn08222; gapfilling)
H2O + cardiolipin tetrahexadec-9-enoyl <=> 1,2-dihexadec-9-enoyl-sn-glycerol 3-phosphate + Phosphatidylglycerol dihexadec-9-enoyl (rxn08223; gapfilling)
H2O + cardiolipin tetraoctadecanoyl <=> 1,2-dioctadecanoyl-sn-glycerol 3-phosphate + Phosphatidylglycerol dioctadecanoyl (rxn08224; gapfilling)
H2O + cardiolipin tetraoctadec-11-enoyl <=> 1,2-dioctadec-11-enoyl-sn-glycerol 3-phosphate + Phosphatidylglycerol dioctadec-11-enoyl (rxn08225; gapfilling)
2 Phosphatidylglycerol didodecanoyl <=> Glycerol + cardiolipin tetradodecanoyl (rxn08226; gapfilling)
2 Phosphatidylglycerol ditetradecanoyl <=> Glycerol + cardiolipin tetratetradecanoyl (rxn08227; gapfilling)
2 Phosphatidylglycerol ditetradec-7-enoyl <=> Glycerol + cardiolipin tetratetradec-7-enoyl (rxn08228; gapfilling)
2 Phosphatidylglycerol dihexadecanoyl <=> Glycerol + cardiolipin tetrahexadecanoyl (rxn08229; gapfilling)
2 Phosphatidylglycerol dihexadec-9-enoyl <=> Glycerol + cardiolipin tetrahexadec-9-enoyl (rxn08230; gapfilling)
2 Phosphatidylglycerol dioctadecanoyl <=> Glycerol + cardiolipin tetraoctadecanoyl (rxn08231; gapfilling)
2 Phosphatidylglycerol dioctadec-11-enoyl <=> Glycerol + cardiolipin tetraoctadec-11-enoyl (rxn08232; gapfilling)
Carnitine + gamma-butyrobetainyl-CoA <=> H+ + gamma-butyrobetaine + Carnitinyl-CoA (rxn08254; gapfilling)
  requires: Crotonobetainyl-CoA:carnitine CoA-transferase (EC 2.8.3.-) OR Crotonobetainyl-CoA:carnitine CoA-transferase (EC 2.8.3.21)
ATP + CoA + Carnitine => ADP + Phosphate + Carnitinyl-CoA (rxn08255; gapfilling)
  requires: Crotonobetaine carnitine-CoA ligase (EC 6.3.2.-) OR Crotonobetaine--CoA ligase OR Carnitine--CoA ligase
H+ + Carnitinyl-CoA <=> D-carnitinyl-CoA (rxn08256; gapfilling)
crotonobetaine + Carnitinyl-CoA => Carnitine + crotonobetainyl-CoA (rxn08257; conditional)
  requires: Crotonobetainyl-CoA:carnitine CoA-transferase (EC 2.8.3.-)
H2O + H+ + dATP <=> NH3 + dITP (rxn08313; gapfilling)
H2O + 2,3-dihydroxybenzoylserine <=> L-Serine + 2,3-Dihydroxybenzoate (rxn08328; gapfilling)
NADPH + H+ + 2,5-diketo-D-gluconate <=> NADP + 2-Dehydro-L-gulonate (rxn08345; conditional)
NADH + H+ + 2,5-diketo-D-gluconate <=> NAD + 5-Dehydrogluconate (rxn08346; gapfilling)
NADPH + H+ + 2,5-diketo-D-gluconate <=> NADP + 5-Dehydrogluconate (rxn08347; conditional)
  requires: 2-ketoaldonate reductase, broad specificity (EC 1.1.1.215) (EC 1.1.1.-) OR 2-ketoaldonate reductase, broad specificity (EC 1.1.1.215) OR gluconate 2-dehydrogenase (EC 1.1.1.215)
S-Adenosyl-L-methionine + 2-Octaprenyl-3-methyl-5-hydroxy-6-methoxy-1,4-benzoquinol <=> S-Adenosyl-homocysteine + H+ + Ubiquinol-8 (rxn08353; gapfilling)
  requires: 3-demethylubiquinol 3-O-methyltransferase (EC 2.1.1.64)
ATP + 1-Deoxy-D-xylulose => ADP + H+ + 1-deoxy-D-xylulose5-phosphate (rxn08380; gapfilling)
  requires: Xylulose kinase (EC 2.7.1.17)
NADH + H+ + trans-3-cis-5-dodecenoyl-[acyl-carrier protein] <=> NAD + cis-dodec-5-enoyl-[acyl-carrier protein] (rxn08386; gapfilling)
NADPH + H+ + trans-3-cis-5-dodecenoyl-[acyl-carrier protein] <=> NADP + cis-dodec-5-enoyl-[acyl-carrier protein] (rxn08387; gapfilling)
NADH + H+ + trans-3-cis-7-myristoleoyl-[acyl-carrier protein] <=> NAD + Tetradecenoyl-ACP (rxn08390; gapfilling)
NADPH + H+ + trans-3-cis-7-myristoleoyl-[acyl-carrier protein] <=> NADP + Tetradecenoyl-ACP (rxn08391; gapfilling)
NADH + H+ + trans-3-cis-9-palmitoleoyl-[acyl-carrier protein] <=> NAD + Hexadecenoyl-ACP (rxn08394; gapfilling)
NADPH + H+ + trans-3-cis-9-palmitoleoyl-[acyl-carrier protein] <=> NADP + Hexadecenoyl-ACP (rxn08395; gapfilling)
NADH + H+ + trans-octadec-2-enoyl-[acyl-carrier protein] <=> NAD + Octadecanoyl-ACP (rxn08396; gapfilling)
  requires: Enoyl-[acyl-carrier-protein] reductase [NADH] (EC 1.3.1.9) OR Enoyl-[acyl-carrier-protein] reductase [FMN, NADH] (EC 1.3.1.9), FabK => refractory to triclosan OR Enoyl-[acyl-carrier-protein] reductase of FASI (EC 1.3.1.9)
NADPH + H+ + trans-octadec-2-enoyl-[acyl-carrier protein] <=> NADP + Octadecanoyl-ACP (rxn08397; gapfilling)